Caldariellaquinol (cpd31235) in ModelSEED biochemistry

formula C39H68O2S2, charge 0, mass 632.4661; SMILES CSc1c(CCC(C)CCCC(C)CCCC(C)CCCC(C)CCCC(C)CCCC(C)C)c(O)c2sccc2c1O; InChIKey UVCQOKDZGIAHDG-UHFFFAOYSA-N

Synonyms: 6-(3,7,11,15,19,23-hexamethyltetracosyl)-5-(methylsulfanyl)-1-benzothiophene-4,7-diol

KEGG C20623; MetaCyc CPD-15301; ChEBI 73388

Formed in:
- 2 H+ + 2 e- + caldariellaquinone <=> Caldariellaquinol (rxn43724)
- 2 H+ [inside] + 2 e- [outside] + caldariellaquinone [outside] <=> Caldariellaquinol [outside] (rxn59244)
Consumed in:
- O2 + 2 Caldariellaquinol => 2 H2O + 2 caldariellaquinone (rxn40241, EC 1.10.3.13)
- Fumarate + Caldariellaquinol => Succinate + caldariellaquinone (rxn46068)
- O2 [inside] + H+ [inside] + 2 Caldariellaquinol [inside] => 2 H2O [inside] + H+ [outside] + 2 caldariellaquinone [inside] (rxn47403, EC 7.1.1.d)
- Fumarate [inside] + Caldariellaquinol [outside] => Succinate [inside] + caldariellaquinone [outside] (rxn58857)